rhodoquinone-9 biosynthesis (MetaCyc pathway; reactions matched in BKMS-react)

1. ubiquinone-9 + ammonium + H2O = rhodoquinone-9 + CO2
   enzyme: no enzyme assigned
   note: natural substrates
   ids: MetaCyc RXN-9357
Gene names in square brackets are Swiss-Prot proteins with that EC number.